Relations of Homo sapiens CYP1A1 in Comparative Toxicogenomics Database, through Pathway Commons (part 2 of 3)
This database curates links between chemicals and genes. Its gene-to-gene pairs are inferred by rule, often only because both genes are linked to the same chemical, so the cited papers may not show a direct effect.

CYP1A1 changes the state of TK1 [PMID 15720144, 28077981]; TMEM121B [PMID 17962382, 20404318, 31374317]; TMEM205 [PMID 27156127, 31374317]; TNF [PMID 7539275, 8886760, 10919993, 11726202, 15276085, 15613243 and 46 more]; TNFRSF1A [PMID 15550384, 25061110, 33491125]; TNFSF13B [PMID 25061110, 33491125]; TOMM20 [PMID 15720144, 35940284]; TOMM70 [PMID 27156127, 31374317]; TOP2A [PMID 16243959, 22218491]; TP53 [PMID 12727806, 12807757, 15242773, 15720144, 16167840, 17136320 and 12 more]; TRAF6 [PMID 16354686, 25061110, 29625166, 31374317]; TRERF1 [PMID 29389661, 31374317]; TRIM2 [PMID 27156127, 31374317]; TRIM24 [PMID 31374317, 32088792]; TRIP4 [PMID 31374317, 32088792]; TRRAP [PMID 23665804, 31374317, 32088792]; TSC22D3 [PMID 23183181, 31374317]; TSFM [PMID 27156127, 31374317]; TSKU [PMID 22071320, 31374317]; TSLP [PMID 18049884, 29627601, 29681089, 31743964]; TTF1 [PMID 19698761, 31374317]; TUBB2A [PMID 27156127, 31374317]; TXNRD1 [PMID 23665804, 29389661, 31374317, 32088792]; UBE2I [PMID 15666801, 31374317]; UBE3A [PMID 23665804, 29389661, 31374317].
CYP1A1 changes the state of VCAM1 [PMID 25061110, 27137136, 28214884]; VDAC1 [PMID 20937774, 25061110, 28343033]; VDAC2 [PMID 25061110, 29229420]; VDR [PMID 16051528, 17088408, 22234961, 31374317]; VEGFA [PMID 17289903, 17630318, 18252963, 19828145, 19910455, 25061110 and 6 more]; VIM [PMID 27156127, 31374317]; WIPI1 [PMID 29389661, 31374317, 32088792]; WWC1 [PMID 31374317, 31614463]; XBP1 [PMID 20068169, 22086975, 22445861, 23885834, 25061110, 25721606 and 1 more]; ZNHIT3 [PMID 29389661, 31374317, 32088792].
CYP1A1 controls consumption of 1,2,4-trichlorobenzene [PMID 7747284]; 1,2-dichlorobenzene [PMID 7747284]; 1,3-Dinitropyrene [PMID 11113705]; 1,4-dichlorobenzene [PMID 7747284]; 1,8-Dinitropyrene [PMID 11113705]; 17alpha-ethynylestradiol [PMID 15304426]; 17beta-estradiol [PMID 10910964, 11186135, 15142886, 15377160, 15507517, 15805301 and 3 more]; 2-acetamidofluorene [PMID 2334931]; 2-nitroanisole [PMID 15144223, 17159769, 21218109]; 2-nitrophenol [PMID 17159769]; 4-(N-nitrosomethylamino)-1-(3-pyridyl)butan-1-one [PMID 11774366]; 4-Hydroxy-N-desmethyltamoxifen [PMID 29285606]; 5,7-dihydroxy-4'-methoxyflavone [PMID 21482471]; 5-Hydroxyflavone [PMID 30964977]; 7,12-dimethyltetraphene [PMID 8674863, 8961944, 9168260, 10581206, 17275817, 25448685 and 2 more]; 7H-Dibenzo[c,g]carbazole [PMID 15534862]; Benzo[a]pyrene-7,8-diol [PMID 15720144]; Benzo[ghi]perylene [PMID 23879290]; Benzo[k]fluoranthene [PMID 17919675]; Dioxins [PMID 15258113]; Elemicin [PMID 31468958]; N'-Nitrosoanabasine [PMID 11774366]; N'-Nitrosonornicotine [PMID 11774366]; N-Nitrosodi-n-butylamine [PMID 11600130]; Olivacine [PMID 14709624].
CYP1A1 controls consumption of PhIP [PMID 16167840, 17279779, 22131055]; Resveratrol [PMID 15276085]; Sudan I [PMID 12384524, 15766589, 17159775]; Thiocoraline [PMID 15122071]; acenocoumarol [PMID 11918509]; afimoxifene [PMID 29285606]; all-trans-retinoic acid [PMID 10874126]; almotriptan [PMID 12642466]; amodiaquine [PMID 31629065]; arachidonic acid [PMID 15258110]; aristolochic acid A [PMID 21362632, 22086975, 26845733]; atrazine [PMID 12582499, 16248553]; benzene [PMID 17479406]; benzo[a]pyrene [PMID 2154339, 2791199, 8961944, 15298956, 15608128, 17525473 and 11 more]; benzo[a]pyrene diol epoxide I [PMID 15618000]; benzo[c]phenanthrene [PMID 8961944]; biochanin A [PMID 15479032]; biphenyl [PMID 27137136]; chelidonine [PMID 35395335]; chrysene [PMID 8961944]; chrysin [PMID 19666078, 30964977]; cirsiliol [PMID 19601638]; clozapine [PMID 18809730]; dacarbazine [PMID 11751525]; diaziquone [PMID 25061110].
CYP1A1 controls consumption of dibenz[a,h]anthracene [PMID 8961944]; diquat [PMID 25061110]; dronedarone [PMID 29616291]; ellipticine [PMID 22917556]; estrogen [PMID 15341023, 15647817, 15734958, 15856430]; estrone [PMID 15805301]; ethanol [PMID 17477947, 17669606, 35395335]; eupatorin [PMID 21482471]; formononetin [PMID 15479032]; genkwanin [PMID 19666078]; geraniol [PMID 18824010]; granisetron [PMID 30950278]; imiquimod [PMID 31111189]; indirubin [PMID 14637189, 15056799]; lapatinib [PMID 37788138]; mefenamic acid [PMID 25372302]; melatonin [PMID 15616152]; methoxychlor [PMID 12433799]; nobiletin [PMID 22743247]; o-anisidine [PMID 15828049, 16601807]; paraquat [PMID 25061110]; phenacetin [PMID 32198085]; phenanthrene [PMID 17035385, 19766613, 27137136]; polycyclic arene [PMID 15801491, 15917149]; progesterone [PMID 10975606].
CYP1A1 controls consumption of pyrene [PMID 15016593]; quinacrine [PMID 16581945]; riociguat [PMID 30950278]; romidepsin [PMID 15635176]; scutellarein [PMID 19666078]; simazine [PMID 16248553]; sinensetin [PMID 19666078]; skatole [PMID 20187624, 20795680]; sterigmatocystin [PMID 20929267]; tamoxifen [PMID 29285606]; tangeretin [PMID 29626627]; testosterone [PMID 10975606]; tetraphene [PMID 8961944, 11377097]; triflumuron [PMID 31082524].
CYP1A1 controls expression of AQP3 [PMID 26454884]; C3 [PMID 22553215]; CCL1 [PMID 17900530]; CD46 [PMID 22553215]; CD55 [PMID 22553215]; CXCL13 [PMID 17900530]; CXCL8 [PMID 17823304]; H2AX [PMID 33727136, 35395335, 37515497]; IL1B [PMID 14993811, 15576237, 32553695]; IRF3 [PMID 17900530]; NQO1 [PMID 10535757, 15044633, 21753779]; TERT [PMID 17141429]; TNFSF13B [PMID 17900530]; TP53 [PMID 22044530, 32553695].
CYP1A1 controls production of 1,4-naphthoquinone [PMID 16243959]; 1-naphthol [PMID 16243959]; 17beta-estradiol [PMID 31374317]; 2-hydroxy-17beta-estradiol [PMID 15142886, 32781018]; 2-methoxy-17beta-estradiol [PMID 9706865]; 2-naphthol [PMID 16243959]; 2-nitrophenol [PMID 11409192]; 3-methyleneindolenine [PMID 20187624]; 6-hydroxyluteolin [PMID 19666078]; 9-phenanthrol [PMID 27137136]; Benzo[a]pyrene-7,8-diol [PMID 19879933]; Benzo[ghi]perylene [PMID 23879290]; Clozapine N-oxide [PMID 18809730]; N-desmethylclozapine [PMID 18809730]; N-hydroxy-PhIP [PMID 16167840, 17279779]; all-trans-4-hydroxyretinoic acid [PMID 10874126]; all-trans-4-oxoretinoic acid [PMID 10874126]; aristolochic acid A [PMID 22086975]; baicalein [PMID 19666078]; benzo[a]pyrene diol epoxide I [PMID 15720144]; cholesterol [PMID 22234961]; citral [PMID 18824010]; diosmetin [PMID 33727136]; glutathione [PMID 35395335]; hydrogen peroxide [PMID 25061110].
CYP1A1 controls production of oxanthrene [PMID 23528250]; paracetamol [PMID 32198085]; reactive oxygen species [PMID 17477947, 17669606, 35395335]; sterigmatocystin [PMID 20929267]; trans-1,2-dihydronaphthalene-1,2-diol [PMID 16243959].
CYP1A1 has its expression controlled by ADAR [PMID 26601943]; AHR [PMID 6749129, 9169082, 10426807, 11046109, 11064004, 11259609 and 109 more]; AHRR [PMID 16972786, 18540824, 18848529, 19710929, 20110263, 30980910]; AREG [PMID 23625689]; ARNT [PMID 16972786, 18540824, 18848529, 19147701, 19710929, 20110263 and 4 more]; ARNT2 [PMID 16972786, 18096572, 18540824, 18848529, 19710929, 20110263]; BMP2 [PMID 31887333]; BRCA1 [PMID 16567799, 21507987]; CAT [PMID 19033395]; CTNNB1 [PMID 34403729]; CXCL8 [PMID 28238931]; CYP1A2 [PMID 29180065]; CYP2E1 [PMID 12147272]; EP300 [PMID 18842620]; EREG [PMID 23625689]; ESR1 [PMID 19460354, 19574409, 23524099]; GPER1 [PMID 32670863]; GSTM1 [PMID 7585625]; GUSB [PMID 26438400]; HMOX1 [PMID 19526463]; IFNG [PMID 30768972, 31776611, 32781018]; IL1B [PMID 20106948, 23625689, 31776611]; IL4; KLF5; LMNA [PMID 12761348].
CYP1A1 has its expression controlled by MACROD1 [PMID 25975270]; NCOA1 [PMID 12024042, 16972786, 18540824, 18848529, 19710929, 20110263]; NCOA2 [PMID 12024042, 16972786, 18540824, 18842620, 18848529, 19710929 and 1 more]; NCOA3 [PMID 12024042]; NCOR2 [PMID 12139968]; NFE2L2 [PMID 21843634, 26535918]; NFIC [PMID 9920887]; NFKB2 [PMID 30980910]; NOG [PMID 27188386]; NOX4 [PMID 26535918]; NR0B2 [PMID 11368516]; NR1I2 [PMID 28058446]; NR1I3 [PMID 22287322, 28058446]; NR2F1 [PMID 10620335]; NR3C1 [PMID 24091107]; NRIP1 [PMID 22071320]; PARG [PMID 22266578]; PDE2A [PMID 17329248]; PDGFA [PMID 23625689]; PPARA [PMID 16972786, 18540824, 18848529, 19710929, 20110263]; PTGES3 [PMID 30204910]; RARA [PMID 22177959]; SIN3A [PMID 25305016]; SMARCA4 [PMID 18842620]; SPTLC1 [PMID 16968971].
CYP1A1 has its expression controlled by TGFB1 [PMID 9145908, 9405238, 11728381, 30165855, 31887333]; TIPARP [PMID 24806346, 25975270, 29274782]; TIPARP-AS1 [PMID 29274782]; TNF [PMID 25233930, 31776611]; TP53 [PMID 25398514, 29471073]; VDR [PMID 22837390]; WNT3A [PMID 34403729]; YAP1 [PMID 34403729].
CYP1A1 has its state changed by ABCB1 [PMID 10359656, 14644660, 14646185, 15112361, 17869316, 19034627 and 3 more]; ABCC2 [PMID 18180859, 29681089, 29724254, 32376357]; ADIPOQ [PMID 15026081, 15837795, 15964790, 16675542, 19081562, 22235307 and 1 more]; AGTR1 [PMID 18180859, 26599707, 29724254, 32376357]; AHR [PMID 17956617, 23528250]; AHRR [PMID 21256203]; AKR1C3 [PMID 15026081, 15837795, 15964790, 16675542, 19010312, 20036328 and 2 more]; ALPP [PMID 1495895, 27966929]; APP [PMID 18180859, 29724254, 32376357, 33971107]; ARNT [PMID 24355420]; BICD1 [PMID 18180859, 29724254, 31846791, 32376357]; BMP15 [PMID 15026081, 15837795, 15964790, 16675542, 22235307, 22366471 and 1 more]; BMP2 [PMID 15026081, 15837795, 15964790, 16675542, 22235307, 23313114 and 1 more]; BMX [PMID 21861773]; CAT [PMID 18180859, 29724254, 30477822, 32376357]; CD247 [PMID 22837390, 24792400]; CD28 [PMID 22837390, 24792400]; CD3D [PMID 22837390, 24792400]; CD3E [PMID 22837390, 24792400]; CD3G [PMID 22837390, 24792400]; CDH13 [PMID 18180859, 29724254, 30476760, 32376357]; CGA [PMID 15026081, 15837795, 15964790, 16675542, 19501113, 20378682 and 3 more]; CGB3 [PMID 8263139, 15026081, 15837795, 15964790, 16675542, 18191855 and 7 more]; CGB5 [PMID 8263139, 15026081, 15837795, 15964790, 16675542, 18191855 and 7 more]; CGB8 [PMID 8263139, 15026081, 15837795, 15964790, 16675542, 18191855 and 7 more].
CYP1A1 has its state changed by COMT [PMID 15026081, 15288375, 15837795, 15964790, 16675542, 22235307 and 1 more]; CXCL8 [PMID 10496959, 10822009, 11339718, 12371477, 15056799, 16972788 and 24 more]; CYP17A1 [PMID 21427057, 27966929]; CYP19A1 [PMID 9435150, 12568797, 15026081, 15837795, 15964790, 16024248 and 11 more]; CYP1A2 [PMID 12814970, 15276085, 18180859, 19286049, 20846786, 28279696 and 3 more]; CYP1B1 [PMID 9168260, 11141357, 11454723, 15276085, 15479032, 15667830 and 10 more]; CYP27B1 [PMID 16494812, 21542014, 22837390, 26704532]; CYP2B6 [PMID 18180859, 29681089, 29724254, 32376357]; CYP2C19 [PMID 9714305, 15026081, 15837795, 15964790, 16675542, 18180859 and 5 more]; CYP2D6 [PMID 18180859, 29681089, 29724254, 32376357]; CYP2S1 [PMID 15655410, 22734839]; CYP3A4 [PMID 19269596, 22524704, 23135549, 29698620]; CYP3A7 [PMID 15985487, 27966929]; DAO; ESR1 [PMID 15026081, 15837795, 15964790, 16061840, 16675542, 22235307 and 1 more]; ESRRA [PMID 15026081, 15837795, 15964790, 16675542, 20351196, 22235307 and 1 more]; FGF23 [PMID 15264182, 15917335, 16020653, 22837390]; FGF8 [PMID 15026081, 15837795, 15964790, 16675542, 22235307, 32986415]; FGF9 [PMID 15026081, 15837795, 15964790, 16675542, 22235307, 22798350 and 1 more]; FSHB [PMID 8263139, 15026081, 15070871, 15837795, 15964790, 16675542 and 19 more]; GC [PMID 6894152, 22837390]; GCLC [PMID 18556457, 23135549, 25596134, 29502740]; GDF9 [PMID 15026081, 15837795, 15964790, 16675542, 22235307, 22366471 and 1 more]; GEMIN4 [PMID 18180859, 29724254, 32376357]; GRB14 [PMID 18180859, 27281273, 29724254, 32376357].
CYP1A1 has its state changed by GSTM1 [PMID 17956617, 32734539]; GSTP1 [PMID 18180859, 22228263, 24117884, 29724254, 30477822, 32376357]; GSTT1 [PMID 17956617, 32734539]; HSD17B1 [PMID 15026081, 15837795, 15964790, 16054388, 16675542, 18855374 and 3 more]; HSD17B12 [PMID 15026081, 15837795, 15964790, 16166196, 16675542, 17280614 and 3 more]; HSD17B2 [PMID 15026081, 15837795, 15964790, 16054388, 16675542, 18855374 and 3 more]; HSD17B4 [PMID 15026081, 15837795, 15964790, 16054388, 16675542, 22235307 and 2 more]; HSD17B7 [PMID 15026081, 15837795, 15964790, 16054388, 16675542, 22235307 and 2 more]; HSPA1A [PMID 10496959, 10822009, 11339718, 12371477, 15056799, 16972788 and 24 more]; IGF1 [PMID 15026081, 15837795, 15964790, 16675542, 17656051, 19081562 and 7 more]; IGF2 [PMID 15026081, 15837795, 15964790, 16675542, 22235307, 24055520 and 2 more]; IL1F10 [PMID 18180859, 29724254, 31846791, 32376357]; IL1RN [PMID 18180859, 29724254, 31846791, 32376357]; IL6 [PMID 18180859, 25133672, 26911440, 27966929, 29724254, 32376357]; KCNQ1 [PMID 18180859, 27281273, 29724254, 32376357]; LHB [PMID 8263139, 15026081, 15837795, 15964790, 16675542, 19394185 and 3 more]; MIR149 [PMID 18180859, 29724254, 32376357, 34331613]; NAMPT [PMID 15026081, 15837795, 15964790, 16675542, 22235307, 23315983 and 1 more]; NAT2 [PMID 18180859, 29681089, 29724254, 32376357]; PRKAA2 [PMID 18180859, 29724254, 29753072, 32376357]; PRL [PMID 2943108, 12650681, 15026081, 15837795, 15964790, 16675542 and 2 more]; PSEN1 [PMID 18180859, 29724254, 32376357, 33971107]; PTH [PMID 15891005, 22837390]; PTPRD [PMID 18180859, 27281273, 29724254, 32376357]; SLC22A1 [PMID 10359656, 14644660, 14646185, 17869316, 19034627, 19286049 and 3 more].
CYP1A1 has its state changed by SLC22A6 [PMID 19286049, 21244849, 25448811, 25596134, 29738843]; SLC22A8; SLC31A1 [PMID 25594011, 25596134]; SLC39A8 [PMID 18556457, 23135549, 25596134, 29502740]; SLCO1A2 [PMID 10359656, 14644660, 14646185, 17869316, 19034627, 19286049 and 3 more]; SLCO1B1 [PMID 10359656, 14644660, 14646185, 17869316, 18180859, 19034627 and 7 more]; SLCO1B3 [PMID 10359656, 14644660, 14646185, 17869316, 18180859, 19034627 and 7 more]; SLCO2A1 [PMID 10359656, 14644660, 14646185, 17869316, 19034627, 19286049 and 3 more]; SLCO2B1 [PMID 10359656, 14644660, 14646185, 17869316, 19034627, 19286049 and 3 more]; SLCO5A1 [PMID 10359656, 14644660, 14646185, 17869316, 19034627, 19286049 and 3 more]; SOD2 [PMID 18180859, 29724254, 30477822, 32376357]; SP1 [PMID 18556457, 23135549, 25596134, 29502740]; STS [PMID 16054388, 27966929]; SULT1E1 [PMID 15026081, 15837795, 15964790, 16675542, 22235307, 32986415]; TAB2 [PMID 18180859, 29724254, 32376357]; TGFB1 [PMID 15026081, 15837795, 15964790, 16675542, 18635743, 22235307 and 1 more]; TNF [PMID 15026081, 15837795, 15964790, 16030167, 16675542, 22235307 and 3 more]; TRPV1 [PMID 18180859, 26599707, 29724254, 32376357]; UBE2E2 [PMID 18180859, 27281273, 29724254, 32376357]; VPS26A [PMID 18180859, 27281273, 29724254, 32376357]; WNT3A [PMID 34403729]; XPC [PMID 18180859, 26655675, 29724254, 32376357].
CYP1A1 is affected by (+)-(S)-ar-turmerone [PMID 29191726]; (+)-catechin [PMID 14558788]; (+)-taxifolin [PMID 22422552, 29584932]; (-)-anisomycin [PMID 15385644]; (-)-cotinine [PMID 22851337]; (-)-epigallocatechin 3-gallate [PMID 11064004, 14558788, 20816778, 22521609]; (-)-noscapine [PMID 18493746]; (-)-trans-epsilon-viniferin [PMID 12818727]; (S)-colchicine [PMID 16611024]; (S)-duloxetine hydrochloride [PMID 33814510]; (S)-naringenin [PMID 11454723, 21053930, 27444380]; (Z)-3-(4-iodophenyl)-2-mercaptoacrylic acid [PMID 16891617]; (Z)-3-butylidenephthalide [PMID 29191726]; (Z)-ligustilide [PMID 29191726]; 1,10-phenanthroline [PMID 27180721]; 1,2,3,4,6,7,8-Heptachlorodibenzodioxin [PMID 24472611, 25654323, 29738842]; 1,2,3,4,6,7,8-Heptachlorodibenzofuran [PMID 25654323, 29738842]; 1,2,3,4,7,8-Hexachlorodibenzofuran [PMID 24472611, 25654323, 29738842]; 1,2,3,6,7,8-Hexachlorodibenzodioxin [PMID 11046109, 20819910, 25654323, 29738842]; 1,2,3,7,8-Pentachlorodibenzodioxin [PMID 19041680, 19447902, 23674508, 24472611, 25654323, 29738842]; 1,2,5,6,9,10-hexabromocyclododecane [PMID 25765474]; 1,2-naphthoquinone [PMID 26558468, 26656082, 27853106]; 1,3,5-trimethylbenzene [PMID 33269480]; 1,3-Dinitropyrene [PMID 12107646]; 1,3-benzothiazole-2-thiol [PMID 20491607].
CYP1A1 is affected by 1,3-thiazolidine-2,4-dione [PMID 15521013]; 1,4-benzoquinone [PMID 20491607, 26558468, 27853106]; 1,4-dihydroxy-2-naphthoic acid [PMID 27837168]; 1,4-naphthoquinone [PMID 26558468, 27853106]; 1,6-Dinitropyrene [PMID 12107646]; 1,8-Dinitropyrene [PMID 12107646]; 1-[4-(1,3-benzodioxol-5-ylmethyl)-1-piperazinyl]-2-(4-chlorophenoxy)ethanone [PMID 33814510]; 1-chloro-2,4-dinitrobenzene [PMID 20491607]; 1-hydroxy-2-naphthoic acid [PMID 27837168]; 1-methylphenanthrene [PMID 17690111]; 1-nitropyrene [PMID 16280210, 18493746]; 1-phenyl-1,2-propanedione [PMID 20491607]; 17alpha-ethynylestradiol [PMID 16872691, 17207528, 17662478, 17875331, 23135549]; 17beta-estradiol [PMID 8631852, 9920887, 10072167, 10619402, 10822009, 11281733 and 42 more]; 17beta-hydroxy-5alpha-androstan-3-one [PMID 15026081, 29581250]; 2'-hydroxychalcone [PMID 15596260]; 2,2',4,4',5,5'-hexachlorobiphenyl [PMID 20435334, 20638727, 25765474]; 2,2',4,4'-Tetrabromodiphenyl ether [PMID 16107549, 20566336, 25765474, 26808241, 30796839, 31326446 and 2 more]; 2,3',4,4',5-Pentachlorobiphenyl [PMID 10448124, 16750337, 20682327, 21781905, 23142756, 23674508 and 4 more]; 2,3,3',4,4',5-Hexachlorobiphenyl [PMID 10448124, 11339718, 25654323]; 2,3,4,7,8-Pentachlorodibenzofuran [PMID 11294989, 17160103, 19041884, 19447902, 19884122, 20705892 and 11 more]; 2,3,7,8-Tetrachlorodibenzofuran [PMID 1979076, 8382688, 10448124, 10478797, 11222875, 11294989 and 19 more]; 2,3,7,8-tetrachlorodibenzodioxine [PMID 1311272, 1312672, 1313025, 1313028, 1314949, 1321828 and 832 more]; 2,3-bis(4-hydroxyphenyl)propionitrile [PMID 19901195]; 2,3-dimethoxynaphthalene-1,4-dione [PMID 9973208].
CYP1A1 is affected by 2,4,6-trinitrotoluene [PMID 11409192]; 2,4-dibromophenyl 2,4,6-tribromophenyl ether [PMID 30796839]; 2,4-dinitrophenol [PMID 18493746]; 2-(2-amino-3-methoxyphenyl)chromen-4-one [PMID 9495809, 12758056, 15313166, 15698582, 16901605, 20464547 and 1 more]; 2-Amino-3-methyl-9H-pyrido[2,3-b]indole [PMID 8902619, 27644595]; 2-Amino-9H-pyrido[2,3-b]indole [PMID 27644595]; 2-acetamidofluorene; 2-aminophenol [PMID 20491607]; 2-hexenal [PMID 20491607]; 2-methyl-1H-indole [PMID 31201936]; 2-naphthylamine [PMID 25224404]; 2-tert-butylhydroquinone [PMID 9973208, 15608132, 15627257, 16581943, 25174530]; 3',5'-cyclic AMP [PMID 32781018]; 3,3',4,4',5-pentachlorobiphenyl [PMID 10448124, 10986007, 11752103, 12628580, 12781204, 15041469 and 83 more]; 3,3',4,4'-tetrachlorobiphenyl [PMID 9224771, 10448124, 11294989, 11337864, 11339718, 12117779 and 27 more]; 3,3',5,5'-tetrabromobisphenol A [PMID 25470364, 31326446]; 3,3',5-triiodo-L-thyronine [PMID 28478156]; 3,3'-diindolylmethane [PMID 8384853, 9771935, 11179685, 11294972, 11597580, 15672752 and 4 more]; 3,4,5,3',4',5'-Hexachlorobiphenyl [PMID 21781905, 25654323, 29738842]; 3,4,8-Trimethyl-1H,2H,3H-imidazo[4,5-F]quinoxalin-2-imine [PMID 23810796]; 3,4-dichloroaniline [PMID 17292976, 21784029, 24172598]; 3-Methylchrysene [PMID 31087746]; 3-Nitrofluoranthene [PMID 12107646]; 3-methyl-3H-imidazo[4,5-f]quinolin-2-amine [PMID 27644595, 31542801]; 3-methylcholanthrene [PMID 1316759, 1617633, 2154949, 3785172, 4054433, 6749129 and 118 more].
CYP1A1 is affected by 4,4'-sulfonyldiphenol [PMID 25470364, 31207516, 32244372]; 4,7-diphenyl-1,10-phenanthroline [PMID 27180721]; 4,7-phenanthroline [PMID 8593848, 8738555]; 4-(N-nitrosomethylamino)-1-(3-pyridyl)butan-1-one [PMID 20146248]; 4-Hydroxy-N-desmethyltamoxifen [PMID 29285606]; 4-Hydroxytestosterone [PMID 10619402]; 4-Methylchrysene [PMID 31087746]; 4-[(1E)-1,2-diphenylbut-1-en-1-yl]phenol [PMID 29285606]; 4-hydroxychalcone [PMID 15596260]; 4-isopropylbenzyl alcohol [PMID 29191726]; 4-methylaminophenol [PMID 20491607]; 5,7-dihydroxy-4'-methoxyflavone [PMID 10781868, 21053930, 21482471, 31621310]; 5-Hydroxyflavone [PMID 21053930, 31655123]; 5-Methylchrysene [PMID 31087746]; 5-aza-2'-deoxycytidine [PMID 21515334, 25116688, 27041069, 31626383]; 5-azacytidine [PMID 11281733, 12927368, 27590069]; 6',7'-Dihydroxybergamottin [PMID 27444380]; 6-Methylchrysene [PMID 31087746]; 6-Nitrobenzo[a]pyrene [PMID 12107646]; 6-Nitrochrysene [PMID 9708878, 12107646]; 6-chrysenamine [PMID 12107646, 12117779]; 6-prenylnaringenin [PMID 27269377, 32986415]; 7,12-dimethyltetraphene [PMID 7756127, 10051580, 10496959, 10575002, 11042205, 11559018 and 19 more]; 7-Nitrobenz[a]anthracene [PMID 12107646]; 7-hydroxyflavone [PMID 21053930].
CYP1A1 is affected by 7-ketocholesterol [PMID 11042205]; 7H-Dibenzo[c,g]carbazole [PMID 23639521]; AACOCF3 [PMID 18938131]; Acetyleugenol [PMID 29191726]; Aloe emodin [PMID 27633141]; Alpinetin [PMID 31676321]; Altertoxin II [PMID 26474839]; Aroclor 1254 [PMID 1685398, 8471063, 8548864, 11163329, 11713002, 15210299 and 10 more]; Arsenic [PMID 15337587, 26988683, 32062438, 34083740]; Arsenic Trioxide [PMID 11678611, 12490585, 15894607, 17530438, 27829220, 35872050]; Aurin [PMID 25477506]; BAY11-7085 [PMID 20132803]; Benzo[a]fluorene [PMID 17253728]; Benzo[a]pyrene-7,8-diol [PMID 10706104, 21028851]; Benzo[b]fluorene [PMID 17253728]; Benzo[ghi]perylene [PMID 11141357, 17253728, 17665671]; Benzo[j]fluoranthene [PMID 17665671, 25500124, 27196671]; Benzo[k]fluoranthene [PMID 9586956, 10190573, 11162773, 11370663, 11408366, 11979591 and 17 more]; Butylbenzyl phthalate [PMID 22138065]; Butylparaben [PMID 23524099]; CGP 52608 [PMID 28238834]; CH-223191 [PMID 20971882, 21513769, 21835239, 23196670, 23228475, 23625689 and 37 more]; CHIR 99021 [PMID 34403729]; Ca ++ [PMID 1979076, 11959854, 16237193]; Cryptotanshinone [PMID 21262253].
CYP1A1 is affected by Cyclofenil [PMID 33814510]; Cynaropicrin [PMID 25680693]; D-Mannose 6-phosphate [PMID 26438400]; D-penicillamine [PMID 22843330]; DDE [PMID 30822522]; DDT [PMID 17311112, 20865247, 28263910, 29477483, 31521043]; Dasatinib [PMID 33393179, 33814510]; Delta(9)-tetrahydrocannabinol [PMID 16039398, 19041851, 25291031, 26187180, 30553767, 32647869]; Diallyl sulfide [PMID 18339364]; Dibenz[a,c]anthracene [PMID 1497680, 8190110, 9496914, 17253728]; Dihydrotanshinone I [PMID 21262253]; Dioxins [PMID 15111621, 18329192, 20631054, 23419638, 31201936]; Dipropyl sulfide [PMID 18339364]; Dithiothreitol [PMID 16280210]; Finrozole [PMID 23402939]; Flavonoids analog [PMID 15104253]; Furafylline [PMID 15276085, 15306208, 19328226, 23474502]; GW 3965 [PMID 23041609]; Ginkgolide A [PMID 21329749]; Ginkgolide C [PMID 21329749]; Ginkgolide J [PMID 21329749]; Glu-P-1 [PMID 27644595]; Glucose [PMID 21682256]; Gold [PMID 28433809, 36057382]; HT-2 toxin [PMID 22982764].
CYP1A1 is affected by HYDROXYPROPYL BETADEX [PMID 21720915]; Hexachloro-1,3-butadiene [PMID 18493746]; Indeno[1,2,3-cd]pyrene [PMID 11979591, 12371477, 17253728, 17665671, 19463884, 21781905 and 4 more]; Indoxyl acetate [PMID 20000589]; Isradipine [PMID 27732883, 33814510]; Itraconazole [PMID 17283379, 28390928]; KN-93 [PMID 18089838, 18755850, 23298284]; L-ascorbic acid [PMID 17512695, 17639512, 19268519]; L-methionine [PMID 31626383]; L-tryptophan [PMID 32781018]; Lasiocarpine [PMID 32234424]; Licochalcone A [PMID 26134484]; Licopyranocoumarin [PMID 18451504]; MK 571 [PMID 12490585]; MeIQx [PMID 20307560, 20816883, 22138251, 23810796, 27644595]; N(alpha)-methyl-L-tryptophan [PMID 31054353]; N,N-diethyl-m-toluamide [PMID 27091632]; N-acetyl-L-cysteine [PMID 15044633, 16274885, 19033395, 20801209, 21703343, 25668756 and 6 more]; N-benzyloxycarbonyl-L-leucyl-L-leucyl-L-leucinal [PMID 16891617, 22001777, 22037238]; NADP [PMID 15720144]; Nicotine [PMID 11849738, 22498344, 34171359]; Nonylphenol [PMID 34974051]; O-methyleugenol [PMID 32234424]; Olivacine [PMID 14709624]; Omeprazole [PMID 8647108, 8900397, 9041675, 9139728, 9152597, 9395520 and 28 more].